Organism: Mannheimia succiniciproducens (strain KCTC 0769BP / MBEL55E)

Sub-pathway: glycine from L-serine
Step 1 of 1: Serine hydroxymethyltransferase, gene glyA (MS1295), UniProt Q65T08, EC 2.1.2.1
  (6R)-5,10-methylene-5,6,7,8-tetrahydrofolate + glycine + H2O = (6S)-5,6,7,8-tetrahydrofolate + L-serine [RHEA:15481]
  Cofactors: pyridoxal 5'-phosphate
  Location: Cytoplasm
  Function: Catalyzes the reversible interconversion of serine and glycine with tetrahydrofolate (THF) serving as the one-carbon carrier. This reaction serves as the major source of one-carbon groups required for the biosynthesis of purines, thymidylate, methionine, and other important biomolecules. Also exhibits THF-independent aldolase activity toward beta-hydroxyamino acids, producing glycine and aldehydes, via a retro-aldol mechanism.
  Evidence for the pathway: by sequence model

Pathway: glycine biosynthesis (amino-acid biosynthesis) in Mannheimia succiniciproducens (strain KCTC 0769BP / MBEL55E).
